References for The Light-Powered Propeller-like Ion Transporter (LP-PL-IT) Family (TC 2.B.125)
============================================================

Deng, S., Z. Li, L. Yuan, J. Shen, and H. Zeng. (2024). Light-Powered Propeller-like Transporter for Boosted Transmembrane Ion Transport. Nano Lett 24: 10750-10758.